Reaction: Gibberellin A9 <=> 2,3-Dehydro-gibberellin A9
KEGG reaction R06349

[Equation]
Gibberellin A9 <=> 2,3-Dehydro-gibberellin A9

[Compounds]
* Gibberellin A9 (C11863, C19H24O4)
* 2,3-Dehydro-gibberellin A9 (C11866, C19H22O4)

[Substrate-product pairs]
* Gibberellin A9 / 2,3-Dehydro-gibberellin A9 (RC01597)

[Pathways]
* Diterpenoid biosynthesis (map00904)
* Biosynthesis of secondary metabolites (map01110)

[Enzymes]
* (EC 1.14.11.-)

[Comment]
* GA 3-oxidase(2-oxoglutarate dependent dioxygenase),GA3ox
* unclear reaction
